Beta-Glucoside Metabolism (SEED subsystem)

Functional roles, each with the reactions it catalyses.

Beta-glucosidase (EC 3.2.1.21)
  rxn00020: H2O + CELB <=> 2 beta-D-Glucose
  rxn00222: H2O + CELB => 2 D-Glucose
  rxn09978: H2O + alpha-Methyl-D-glucoside <=> D-Glucose + Methanol
  rxn09979: H2O + beta-Methylglucoside <=> D-Glucose + Methanol
Periplasmic beta-glucosidase (EC 3.2.1.21)
  rxn00020: H2O + CELB <=> 2 beta-D-Glucose
6-phospho-beta-glucosidase (EC 3.2.1.86)
  rxn00608: H2O + cellobiose 6-phoshate => D-Glucose + D-glucose-6-phosphate
  rxn03481: Quinol + beta-D-Glucose 6-phosphate => H2O + Arbutin-6P
  rxn03482: beta-D-Glucose 6-phosphate + Saligenin => H2O + Salicin-6P
  rxn08025: D-glucose-6-phosphate + Quinol => H2O + Arbutin-6P
  rxn09992: D-glucose-6-phosphate + Saligenin => H2O + Salicin-6P
6-phospho-beta-glucosidase ascB (EC 3.2.1.86)
  rxn03481: Quinol + beta-D-Glucose 6-phosphate => H2O + Arbutin-6P
  rxn03482: beta-D-Glucose 6-phosphate + Saligenin => H2O + Salicin-6P
PTS system, beta-glucoside-specific IIA component (EC 2.7.1.69)
  rxn05501: Phosphoenolpyruvate [inside] + Ursin [outside] => Pyruvate [inside] + Arbutin-6P [inside]
  rxn05647: Phosphoenolpyruvate [inside] + Salicin [outside] => Pyruvate [inside] + Salicin-6P [inside]
PTS system, beta-glucoside-specific IIB component (EC 2.7.1.69)
  rxn05501: Phosphoenolpyruvate [inside] + Ursin [outside] => Pyruvate [inside] + Arbutin-6P [inside]
  rxn05647: Phosphoenolpyruvate [inside] + Salicin [outside] => Pyruvate [inside] + Salicin-6P [inside]
PTS system, beta-glucoside-specific IIC component (EC 2.7.1.69)
  rxn05501: Phosphoenolpyruvate [inside] + Ursin [outside] => Pyruvate [inside] + Arbutin-6P [inside]
  rxn05647: Phosphoenolpyruvate [inside] + Salicin [outside] => Pyruvate [inside] + Salicin-6P [inside]
PTS system, cellobiose-specific IIA component (EC 2.7.1.69)
  rxn05518: Phosphoenolpyruvate [inside] + CELB [outside] => Pyruvate [inside] + cellobiose 6-phoshate [inside]
PTS system, cellobiose-specific IIB component (EC 2.7.1.69)
  rxn05518: Phosphoenolpyruvate [inside] + CELB [outside] => Pyruvate [inside] + cellobiose 6-phoshate [inside]
PTS system, cellobiose-specific IIC component (EC 2.7.1.69)
  rxn05518: Phosphoenolpyruvate [inside] + CELB [outside] => Pyruvate [inside] + cellobiose 6-phoshate [inside]

Class: Carbohydrates > Di- and oligosaccharides